Organism: Pseudomonas aeruginosa PAO1
Location: Cytoplasmic Membrane
General function: amino acid transmembrane transport
Specific function: amino acid transmembrane transporter activity

Protein: probable amino acid permease (PA1485)